MyD88 deficiency (TLR2/4)

Organism: Homo sapiens
Source: Reactome R-HSA-5602498

Parent pathway: Defects in Toll-like Receptor Cascades

Myeloid differentiation primary response (MyD88) is an adaptor protein that mediates intracellular signaling pathways evoked by all Toll-like receptors (TLRs) except for TLR3 and by several interleukin-1 receptors (IL-1Rs) (Medzhitov R et al. 1998). Upon ligand binding, TLRs hetero- or homodimerize and recruit MyD88 through their respective TIR domains. Then, MyD88 oligomerizes via its death domain (DD) and TIR domain and interacts with the interleukin-1 receptor-associated kinases (IRAKs) to form the Myddosome complex (MyD88:IRAK4:IRAK1/2) (Motshwene PG et al. 2009; Lin SC et al. 2010). The Myddosome complex transmits the signal leading to activation of transcription factors such as nuclear factor-kappaB (NFkB) and activator protein 1 (AP1).
Studies have identified patients with autosomal recessive (AR) form of MyD88 deficiency caused by homozygous or compound heterozygous mutations in MYD88 gene leading to abolished protein production (von Bernuth et al. 2008). AR MyD88 deficiency is a type of a primary immunodeficiency characterized by greater susceptibility to pyogenic bacteria (such as Streptococcus pneumoniae, Staphylococcus aureus or Pseudomonas aeruginosa) manifested in infancy and early childhood. Patients with MyD88 deficiency show delayed or weak signs of inflammation (Picard C et al. 2010; Picard C et al. 2011).
Functional assessment of MyD88 deficiency revealed that cytokine responses were impaired in patient-derived blood cells upon stimulation with the agonists of TLR2 and TLR4 (PAM2CSK4 and LPS respectively), although some were produced in response to LPS. (von Bernuth et al. 2008). NFkB luciferase reporter gene assays using human embryonic kidney 293 (HEK293T) cells showed that MyD88 variants, S34Y, E52del, E53X, L93P, R98C, and R196C, were compromised in their ability to enhance NFkB activation (Yamamoto T et al. 2014). The molecular basis for the observed functional effects (reported for selected mutations) probably faulty Myddosome formation due to impaired MyD88 oligomerization and/or interaction with IRAK4 (George J et al. 2011; Nagpal K et al. 2011; Yamamoto T et al. 2014).
While MyD88-deficiency might be expected to perturb MyD88?IRAK4 dependent TLR7 and TLR8 signaling events associated with the sensing viral infections, patients with MyD88 and IRAK4 deficiencies have so far not been reported to be susceptible to viral infection.
References, PMID: 24316379, 21057262, 15069402, 9734363, 21734245, 18669862, 21325272, 19592493, 20966070, 20485341

Steps (the source gives no order):

1. Defective MyD88 does not oligomerize within the activated TLR2/4 complex
All TLRs, except for TLR3, employ the MyD88-dependent signaling pathway. Autosomal recessive MyD88 deficiency predispose affected patients to recurrent pyogenic bacterial infection due to abolished TLR-mediated cytokine responses of the blood cells (von Bernuth H et al. 2008; Currie AJ et al. 2004). Here we describe several natural loss-of-function MyD88 variants (E52del, L93P, E65del, S34T) that showed severely reduced NFkB activation in human cell-based assays due to reduced homooligomerization and IRAK4 interaction, the two crucial events in the assembly of the Myddosome complex (George J et al. 2011; Nagpal K et al. 2011; Yamamoto T et al. 2014).
Failed reaction: it does not take place, and no products form. Normal inputs: MyD88 variant:MAL:BTK:activated TLR2/4 [plasma membrane] + 4 MyD88 variants [cytosol]
Where:
  MyD88 variant:MAL:BTK:activated TLR2/4 = complex of activated TLR2/4:p-4Y-MAL:PI(4,5)P2:BTK, 2 MyD88 variants
  activated TLR2/4:p-4Y-MAL:PI(4,5)P2:BTK = complex of 2 BTK, 2 p-4Y-TIRAP:PI(4,5)P2, Activated TLR1:2 or TLR 2:6 heterodimers or TLR4 homodimer
  p-4Y-TIRAP:PI(4,5)P2 = complex of p-4Y-TIRAP, PIP2
  p-4Y-TIRAP: with O4'-phospho-L-tyrosine at 86, O4'-phospho-L-tyrosine at 106, O4'-phospho-L-tyrosine at 159, O4'-phospho-L-tyrosine at 187
  PIP2 = 1-phosphatidyl-1D-myo-inositol 4,5-bisphosphate(5-)
  Activated TLR1:2 or TLR 2:6 heterodimers or TLR4 homodimer = any of TLR1:TLR2:TLR1/2 ligand:CD14, TLR6:TLR2:ligand:CD14:CD36, TLR4:LY96:LPS:CD14, TLR4:LY96:endogenous DAMP
  TLR1:TLR2:TLR1/2 ligand:CD14 = complex of TLR1:TLR2, TLR1:TLR2 ligand:CD14
  TLR1:TLR2 = complex of TLR2, TLR1
  TLR1:TLR2 ligand:CD14 = complex of GPI-N345-CD14, TLR1:TLR2 recognized ligand
  GPI-N345-CD14: with N-asparaginyl-glycosylphosphatidylinositolethanolamine at 345
  TLR1:TLR2 recognized ligand = any of PorB Homotrimer, Triacyl lipopeptide
  PorB Homotrimer = complex of 3 Major outer membrane protein P (porB)
  TLR6:TLR2:ligand:CD14:CD36 = complex of TLR6/2 ligand:CD14:CD36, TLR6:TLR2
  TLR6/2 ligand:CD14:CD36 = complex of TLR6:TLR2 recognized ligand, GPI-N345-CD14, 4xPalmC-CD36
  TLR6:TLR2 recognized ligand = any of Clostridial peptidoglycan, Diacyl lipopeptide, LTA, mip
  Clostridial peptidoglycan = peptidoglycan
  LTA = lipoteichoic acid
  4xPalmC-CD36: with S-palmitoyl-L-cysteine at 3, S-palmitoyl-L-cysteine at 464, S-palmitoyl-L-cysteine at 466, S-palmitoyl-L-cysteine at 7
  TLR6:TLR2 = complex of TLR2, TLR6
  TLR4:LY96:LPS:CD14 = complex of 2 TLR4:LY96, 2 LPS, CD14
  TLR4:LY96 = complex of 2xN4GlycoAsn-LY96, 2xN4GlycoAsn-TLR4
  2xN4GlycoAsn-LY96: with N4-glycosyl-L-asparagine at 26, N4-glycosyl-L-asparagine at 114
  2xN4GlycoAsn-TLR4: with N4-glycosyl-L-asparagine at 526, N4-glycosyl-L-asparagine at 575
  LPS = lipopolysaccharide
  CD14 = any of CD14(20-345), GPI-N345-CD14
  TLR4:LY96:endogenous DAMP = any of HMGB1:TLR4:MD2, S100A1:TLR4:LY96, TLR4:MD2:calprotectin, TLR4:LY96:cleaved fibrinogen
  HMGB1:TLR4:MD2 = complex of TLR4:LY96, HC23,45-HMGB1
  HC23,45-HMGB1: with L-cystine (cross-link) at 23
  S100A1:TLR4:LY96 = complex of TLR4:LY96, S100A1 dimer:Ca(2+)
  S100A1 dimer:Ca(2+) = complex of 4 Ca2+, 2 S100A1
  TLR4:MD2:calprotectin = complex of calprotectin, TLR4:LY96
  calprotectin = complex of S100A8, S100A9
  TLR4:LY96:cleaved fibrinogen = complex of TLR4:LY96, FGA, FGB, FGG
  FGA, FGB, FGG = any of FGA(20-35), FGB(31-44), FGG
  MyD88 variants = any of MyD88 E52del, MyD88 L93P, MyD88 S34Y, MyD88 E65del
  MyD88 E52del: with Deletion of residues 52 to 52
  MyD88 E65del: with Deletion of residues 65 to 65
References, PMID: 24316379, 15069402, 18669862, 21325272, 20966070

2. Defective MyD88 does not bind MAL(TIRAP):TLR2/4
The sorting MyD88 adaprtor-like (MAL or TIRAP) normally recruits MyD88 to activated TLR2 and TLR4 receptor complexes (Horng T et al. 2002; Verstak B et al. 2009). MyD88 interacts with MAL (TIRAP) via their TIR domains and activates a downstream signaling pathway mediated by TLR2 and TLR4 (Ohnishi H et al. 2009). A GST pull-down assay showed that defective MyD88 R196C variant loses its ability to bind to MAL (Yamamoto T et al. 2014).
Failed reaction: it does not take place, and no products form. Normal inputs: activated TLR2/4:p-4Y-MAL:PI(4,5)P2:BTK [plasma membrane] + 2 MyD88 R196C [cytosol]
References, PMID: 19506249, 24316379, 12447442, 19592497

Participating genes (17): BTK, CD14, CD36, FGA, FGB, FGG, HMGB1, LY96, MYD88, S100A1, S100A8, S100A9, TIRAP, TLR1, TLR2, TLR4, TLR6
Neisseria meningitidis MC58 genes: porB
Chlamydia trachomatis D/UW-3/CX genes: mip